Operon: dtrR to tyrZ operon
Species: Bacillus subtilis 168
Database: SubtiWiki

Genes in order:
1. dtrR (BSU_38450): transcription factor (MarR family)
2. tyrZ (BSU_38460): tyrosyl-tRNA synthetase (minor)

Anti-termination: T-box
Repressed by: dtrR
